Prominent changes upon ageing in the central carbon metabolism
Cell-specific proteome analyses of human bone marrow reveal molecular features of age-dependent functional decline. Marco L. Hennrich, et al. Nat Commun. 2018;9:4004. PMC6167374, F4

Prominent changes upon ageing in the central carbon metabolism. a The glucose metabolism and the tricarboxylic acid (TCA) cycle of HPCs are depicted, with arrows representing unidirectional reactions and strokes representing bidirectional reactions. The gene names of the respective enzymes are written in capital letters and the colour codes for changes upon ageing, as described in the legend. A star indicates that the particular protein was not covered for quantification. Apart from the main glycolytic pathway, glycogen breakdown as well as a part of the pentose phosphate pathway is shown. b Measurements of relative amounts of phosphorylated metabolites relevant to the preparatory phase of the glycolytic pathway and the pentose phosphate pathway. The age of the respective donor (x-axis) is plotted against the relative amount of metabolites (y-axis) after normalizing for the cumulative amount of the given metabolites detected in each donor. Spearman’s rank correlation coefficient is indicated as rho. c Similar to a, the scheme depicts the effects of ageing on a specific set of enzymes involved in the mitochondrial beta-oxidation of fatty acids. d Volcano plots of all proteins quantified in the respective cell populations. The dashed lines indicate p values of 0.1 and 0.05. Proteins represented in a and c are colour coded according to the legend. All other proteins are coloured grey. a–d The p values (p) are based on Spearman's correlation analyses

Text mining of the figure suggests these Homo sapiens genes: TALDO1, PYGB, PYGL, ALDOC, GPD2, AGL, PC, HADHB, TPI1, CRAT, PGM1, HK1, PFKM, AGPS, GPI, SLC25A20, ACLY, SLC25A1, RHO, GAPDH, ENO2, PGK1, PHGDH, PGAM1, ENO1, EN2, ECHS1, FH, PDHA1, PFKP, DLAT, DLD, PDHB, PDHX, ACO1, CS, ACO2, IDH3B, IDH3G, MDH2, OGDH, DLST, MSC, SDHA, SDHB, SUCLA2, SUCLG2, HADH, CPT1A, GOT2, IDH3A, SUCLG1
Text mining of the figure suggests these Mus musculus genes: Taldo1, Pygb, Pygl, Aldoc, Gpd2, Agl, pc, Hadhb, Tpi1, Crat, Pgm1, Hk1, Pfkm, Agps, Slc25a20, Acly, Slc25a1, Rho, Gapdh, Eno2, Pgk1, Phgdh, Pgam1, Eno1, En2, Echs1, fh, Pdha1, Pfkp, Dlat, Dld, Pdhb, Pdhx, Aco1, Idh1, Cs, Aco2, Idh2, Idh3b, Idh3g, Hk, Mdh2, Ogdh, Dlst, Msc, Ps, Sdha, Sdhb, Sucla2, Suclg2, Dh, Hadh, hpc, Cpt1a, Got2, Idh3a, Suclg1
